Organism: Bordetella pertussis (strain Tohama I / ATCC BAA-589 / NCTC 13251)

Sub-pathway: L-histidine from 5-phospho-alpha-D-ribose 1-diphosphate
Step 1 of 9: ATP phosphoribosyltransferase, gene hisG (BP3767), UniProt Q7VSZ2, EC 2.4.2.17
  1-(5-phospho-beta-D-ribosyl)-ATP + diphosphate = 5-phospho-alpha-D-ribose 1-diphosphate + ATP [RHEA:18473]
  Location: Cytoplasm
  Function: Catalyzes the condensation of ATP and 5-phosphoribose 1-diphosphate to form N'-(5'-phosphoribosyl)-ATP (PR-ATP). Has a crucial role in the pathway because the rate of histidine biosynthesis seems to be controlled primarily by regulation of HisG enzymatic activity.
  Evidence for the pathway: by sequence model
Step 1 of 9: ATP phosphoribosyltransferase regulatory subunit, gene hisZ (BP2189), UniProt Q7VWM0
  Location: Cytoplasm
  Function: Required for the first step of histidine biosynthesis. May allow the feedback regulation of ATP phosphoribosyltransferase activity by histidine.
  Evidence for the pathway: by sequence model
Step 2 of 9: Phosphoribosyl-ATP pyrophosphatase, gene hisE (BP3775), UniProt Q7VSY4, EC 3.6.1.31
  1-(5-phospho-beta-D-ribosyl)-ATP + H2O = 1-(5-phospho-beta-D-ribosyl)-5'-AMP + diphosphate + H(+) [RHEA:22828]
  Location: Cytoplasm
  Evidence for the pathway: by sequence model
Step 3 of 9: Phosphoribosyl-AMP cyclohydrolase, gene hisI (BP3774), UniProt Q7VSY5, EC 3.5.4.19
  1-(5-phospho-beta-D-ribosyl)-5'-AMP + H2O = 1-(5-phospho-beta-D-ribosyl)-5-[(5-phospho-beta-D-ribosylamino)methylideneamino]imidazole-4-carboxamide [RHEA:20049]
  Cofactors: Mg(2+), Zn(2+)
  Location: Cytoplasm
  Evidence for the pathway: by sequence model
Step 4 of 9: 1-(5-phosphoribosyl)-5-[(5-phosphoribosylamino)methylideneamino] imidazole-4-carboxamide isomerase, gene hisA (BP3772), UniProt Q7VSY7, EC 5.3.1.16
  1-(5-phospho-beta-D-ribosyl)-5-[(5-phospho-beta-D-ribosylamino)methylideneamino]imidazole-4-carboxamide = 5-[(5-phospho-1-deoxy-D-ribulos-1-ylimino)methylamino]-1-(5-phospho-beta-D-ribosyl)imidazole-4-carboxamide [RHEA:15469]
  Location: Cytoplasm
  Evidence for the pathway: by sequence model
Step 5 of 9: Imidazole glycerol phosphate synthase subunit HisF, gene hisF (BP3773), UniProt Q7VSY6, EC 4.3.2.10
  5-[(5-phospho-1-deoxy-D-ribulos-1-ylimino)methylamino]-1-(5-phospho-beta-D-ribosyl)imidazole-4-carboxamide + L-glutamine = D-erythro-1-(imidazol-4-yl)glycerol 3-phosphate + 5-amino-1-(5-phospho-beta-D-ribosyl)imidazole-4-carboxamide + L-glutamate + H(+) [RHEA:24793]
  Location: Cytoplasm
  Evidence for the pathway: by sequence model
Step 5 of 9: Imidazole glycerol phosphate synthase subunit HisH, gene hisH (BP3771), UniProt Q7VSY8, EC 4.3.2.10, 3.5.1.2
  5-[(5-phospho-1-deoxy-D-ribulos-1-ylimino)methylamino]-1-(5-phospho-beta-D-ribosyl)imidazole-4-carboxamide + L-glutamine = D-erythro-1-(imidazol-4-yl)glycerol 3-phosphate + 5-amino-1-(5-phospho-beta-D-ribosyl)imidazole-4-carboxamide + L-glutamate + H(+) [RHEA:24793]
  L-glutamine + H2O = L-glutamate + NH4(+) [RHEA:15889]
  Location: Cytoplasm
  Function: IGPS catalyzes the conversion of PRFAR and glutamine to IGP, AICAR and glutamate. The HisH subunit catalyzes the hydrolysis of glutamine to glutamate and ammonia as part of the synthesis of IGP and AICAR. The resulting ammonia molecule is channeled to the active site of HisF.
  Evidence for the pathway: by sequence model
Step 6 of 9: Imidazoleglycerol-phosphate dehydratase, gene hisB (BP3770), UniProt Q7VSY9, EC 4.2.1.19
  D-erythro-1-(imidazol-4-yl)glycerol 3-phosphate = 3-(imidazol-4-yl)-2-oxopropyl phosphate + H2O [RHEA:11040]
  Location: Cytoplasm
  Evidence for the pathway: by sequence model
Step 7 of 9: Histidinol-phosphate aminotransferase 1, gene hisC1 (BP2194), UniProt Q7VWL5, EC 2.6.1.9
  L-histidinol phosphate + 2-oxoglutarate = 3-(imidazol-4-yl)-2-oxopropyl phosphate + L-glutamate [RHEA:23744]
  Cofactors: pyridoxal 5'-phosphate
Step 7 of 9: Histidinol-phosphate aminotransferase 2, gene hisC2 (BP3769), UniProt Q7VSZ0, EC 2.6.1.9
  L-histidinol phosphate + 2-oxoglutarate = 3-(imidazol-4-yl)-2-oxopropyl phosphate + L-glutamate [RHEA:23744]
  Cofactors: pyridoxal 5'-phosphate
Step 9 of 9: Histidinol dehydrogenase, gene hisD (BP3768), UniProt Q7VSZ1, EC 1.1.1.23
  L-histidinol + 2 NAD(+) + H2O = L-histidine + 2 NADH + 3 H(+) [RHEA:20641]
  Cofactors: Zn(2+)
  Function: Catalyzes the sequential NAD-dependent oxidations of L-histidinol to L-histidinaldehyde and then to L-histidine.
  Evidence for the pathway: by sequence model

Pathway: L-histidine biosynthesis (amino-acid biosynthesis) in Bordetella pertussis (strain Tohama I / ATCC BAA-589 / NCTC 13251).
